Pathophysiological hypothesis of ulcerative colitis and Crohn disease in the context of cytomegalovirus (CMV) viral reactivation
Cytomegalovirus and Inflammatory Bowel Diseases (IBD) with a Special Focus on the Link with Ulcerative Colitis (UC). Alexandre Jentzer, et al. Microorganisms. 2020 Jul;8(7):1078. PMC7409252, F2

Pathophysiological hypothesis of ulcerative colitis and Crohn disease in the context of cytomegalovirus (CMV) viral reactivation. The rupture of the epithelial junctions increases intestinal permeability and facilitates the passage of microorganisms from the intestinal lumen to the lamina propria. Microorganisms are processed by dendritic cells (DCs) and macrophages through toll-like receptor (TLR). Antigens are primed by human leukocyte antigen (HLA) type II to be presented to T helper cells (TH) by TCR (T cell receptor). In the presence of pathogenic bacteria and viruses (dysbiosis), MAMPs stimulate the production of pro-inflammatory cytokines from epithelial cells, DCs, and macrophages. Activated macrophages synthesize pro-inflammatory cytokines such as TNF-α, IL-6, and IL-23. ILC, NK, and NKT also participate in pathophysiology of IBD. Tregs have a reduced functionality that does not allow them to counteract the local inflammatory state. Chemokines such as CXCL1-3-8-10 allow cell recruitment, which amplifies local inflammation. MadCAM-1 and α4β7 integrin are important molecules for the passage of lymphocytes into the lamina propria. The hematopoietic cells, especially monocytes under the effect of pro-inflammatory cytokines (TNF-α) and chemokines, are recruited from the intestinal mucosa, where they differentiate into macrophages. (A) In ulcerative colitis (UC), TH differentiate into TH2 with secretion of IL-5, IL-6, and IL-13 and into TH17 with secretion of IL-17 A/F, IL-21, and IL-22. IL-9 produced by TH9 cells inhibits cellular proliferation and repair and has a negative effect on intestinal barrier function. IL-22 produced by TH22 allow the epithelial proliferation. TH2 and TH9 polarization of ulcerative colitis would allow viral reactivation and multiplication. Then infection of intestinal cells such as epithelial cells would allow TNF-α production and induces an inflammatory amplifying loop promoting viral replication. (B) In Crohn disease (CD), TH differentiate into TH1 with secretion of INF-γ, IL-6, and TNF-α and into TH17 with secretion of IL-17 A/F, IL-21, and IL-22. TH1 and TH17 polarization of Crohn disease would allow better activation of Tc and would prevent CMV replication by controlling the reservoir. The treatments shown in the figure have received approval in France for IBD. The monoclonal antibodies anti-TNF-α are commonly used in IBD: Infliximab, Adalimumab, and Golimumab are used for both CD and UC. Certolizumab is only recommended for CD patients. These treatments inhibit a key player promoting inflammation, the TNF-α. Vedolizumab is a humanized monoclonal antibody to the α4β7-integrin that blocks lymphocyte trafficking to the gut and is approved for treatment of patients with CD and UC. Ustekinumab, a human anti-IL-12 and anti-Il-23 monoclonal antibody, has been indicated in CD. JAKs (Janus kinase) are members of intracellular non receptor tyrosine protein kinases that convert extracellular signaling into a wide range of cellular processes, including immune and inflammatory responses (JAK/STAT pathway). Tofacitinib blocks JAKs-mediated inflammatory pathways and modulates the adaptive and innate immune responses involved in IBD pathogenesis. Adapted from [,,]. Abbreviations: CMV: Cytomegalovirus; CXCL: Chemokine (C-X-C motif) ligand; DC: Dendritic cell; IL: Interleukin; ILC: Innate lymphoid cell; INF-γ: Interferon gamma; JAK: Janus kinase; MadCAM-1: Mucosal addressin cell adhesion molecule 1; MAMPs: Microbe-associated molecular pattern; NK: Natural killer cell; NKT: Natural killer T cell; NOD2: Nucleotide-binding oligomerization domain 2; Tc: Cytotoxic T cell; TGF-β: Transforming growth factor beta; TH: T helper cell; TNF-α: Tumor necrosis factor alpha; Treg: Regulatory T cell.
